# lamin B
KEGG ortholog K07611
Symbol: LMNB

## Pathways
  Apoptosis (map04210)
  Apoptosis - fly (map04214)
  Cytoskeleton in muscle cells (map04820)

## Diseases
  Primary microcephaly (H00269)
  Familial partial lipodystrophy (H00420)
  Progressive myoclonic epilepsy (H00810)
  Adult-onset autosomal dominant leukodystrophy (H01230)

## Functional classification
  KEGG Orthology (KO) > Brite Hierarchies > Protein families: signaling and cellular processes > Cytoskeleton proteins
  Cytoskeleton proteins > Eukaryotic cytoskeleton proteins > Intermediate filaments > Intermediate filaments > Type V: Nuclear lamins

## Genes in model organisms
  Homo sapiens (human): LMNB1, LMNB2
  Mus musculus (house mouse): Lmnb1, Lmnb2
  Drosophila melanogaster (fruit fly): LamC, Lam
  Caenorhabditis elegans (nematode): lmn-1
  Rattus norvegicus (rat): Lmnb1, Lmnb2
  Danio rerio (zebrafish): lmnb1, lmnl3, lmnb2

## Cross-references
  GO: 0005638

## References
  Lin F and Worman HJ. Structural organization of the human gene (LMNB1) encoding nuclear lamin B1. Genomics 27:230-6 (1995) PMID:7557986
  Hegele RA et al. Sequencing of the reannotated LMNB2 gene reveals novel mutations in patients with acquired partial lipodystrophy. Am J Hum Genet 79:383-9 (2006) doi:10.1086/505885
